Regulon: STE12 regulon
Organism: Saccharomyces cerevisiae S288c
Source: YEASTRACT+ (part 2 of 3)
Targets: 4465 genes: 2113 with DNA binding evidence, 3652 with expression evidence, 1300 with both
Sign: positive means that the factor raises the gene's expression
Systematic name: YHR084W
Product: homeodomain family transcription factor STE12

YNR001W-A, ATO2, LRO1, YNR014W, ACC1, AGA1, ESF2, HOL1, MNT4, FRE4, PDR18, HXT17, BDS1, CSS3, IMA2, HXT11, HPF1, FRE7, ARG8, MED7, RPL25, SMF1, RPS19A, RPL18A, MSN1,
SHR5, ZEO1, INO4, YOL106W, DUF1, MHF1, ADH1, ATG19, RIB2, MAM3, GPD2, THI20, PSH1, SPE2, RPP2A, PRE6, MIM1, LAG2, DIS3, TAT2, YOL013W-A, PLB3, TOP1, IZH2, SGT2,
AUS1, PET127, YOR029W, GLO4, TOM6, YOR050C, TMC1, RPL3, CYT1, MSA1, RTS2, WHI5, TCB1, YVC1, CMR2, ARF3, RKI1, RAS1, PIN2, VAM3, RGS2, INP53, ORT1, YOR131C, YOR139C,
LSC1, SPP2, PDR5, HEM15, SYC1, PEX27, DED1, STE4, ODC2, WTM2, IRC13, DFR1, HES1, ENV9, YOR248W, TRE2, RIM20, YOR289W, SNF2, MBF1, RAX1, RRG7, YOR314W-A, FAA1, YOR318C,
FRT1, VMA4, TEA1, YOR342C, YOR343C, TYE7, REV1, PUT4, CIN1, CIR2, RPS12, GDH1, AMF1, FRE5, YOR389W, DIM1, DIP5, THI21, CLN2, CIN2, HSP82, SSO1, FAS2, RPL1A, PRM3,
PPQ1, CUP9, TRE1, PRM4, POC4, ISU1, RPL5, BEM3, YPL113C, PEX25, CAR1, SEC16, RPS9A, GPI2, HTC1, YPL062W, MFM1, SUR1, LCL1, DIG1, ERG10, YPL025C, MET12, ICL2, HAA1,
MRX21, YME1, CCL1, YPR027C, YOP1, ARP7, GLN1, VMA13, RPL43A, ATG11, YPR064W, NOT5, TEF1, NVJ2, ASR1, SNT309, RPL11A, COG4, DBF20, ALE2, RGC1, MRI1, CLB2, CLB5, AXL1,
MSS18, MEP3, LOA1, KAR3, YPR142C, RRP15, NOC4, ASN1, URN1, CUR1, KRE6, MMS1, RHO1, JIP5, YPR172W, SEC23, YPR195C, ACS1, FLC2, PTA1, CLN3, CYC3, DRS2, FUN30, SSA1,
YAL004W, EFB1, NUP60, BUD14, DFP1, UIP3, YAR047C, YBL107W-A, SRO77, ATP1, RPL32, RPS8A, UBP13, SKT5, IAI11, SEC17, YBL044W, RIB1, YBL029C-A, FUS3, ACH1, RRN6, FMT1, LDB7, PDR3,
UTP20, HTA2, GRX7, GAL10, GAL1, CHS3, ATP3, FIG1, QDR3, TCM62, RFS1, YRO2, PRP6, MRX18, NRG2, TIP1, BAP2, SLM4, ECM33, SPT7, UBC4, TEC1, POL30, TAX4, SCP160,
PRY3, SMC3, NUP82, AIM22, SDH9, LOH1, COQ21, LYS20, IMP21, YGR035W-A, YHR007C-A, YIL046W-A, YIR018C-A, DPI8, YJR151W-A, YKL096C-B, YLL066W-B, MIN3, CMC4, YMR247W-A, SLO1, YNL042W-B, KSH1, YOL164W-A, YOL155W-A,
YOL166W-A, MIP6, YOL019W-A, YOR032W-A, YOR072W-B, YPR108W-A, MNC1, YJL077W-B, YJL047C-A, YGR161W-C, YHR214C-D, YPR159C-A, PLS1

ChIP-exo (direct evidence; Rossi 2021, PMID 33692541). Strain BY4741. Condition: YPD medium, 25.C. Genes bound (126):
TEF2, ICS2, AMN1, KAR4, FUS1, RVS161, YCR025C, BUD31, FIG2, PSA1, GAL3, SNQ2, RAD55, SED1, GIC2, API2, SNA2, GLY1, IES6, UTR2, ANP1, UTR5, HYP2, MIT1, TIR1,
ARB1, PHM8, LSM5, YER158C, ACT1, GYP8, STE2, BST1, AGA2, BRP1, SNU71, CAX4, ERG25, CRH1, TDH3, PMT6, WSC4, GPA1, TIM10, SAM35, STE12, RPL42B, CHS7, ENO2, SIM1,
RHO3, PRM5, RGI2, VHR1, BAR1, SWE1, TDH2, URA1, HYM1, YKL097C, CWP2, MMO1, PHD1, PRY2, YKR041W, UTH1, CCW12, RSO55, FKS1, ILV5, BER1, SST2, RIF2, PHO84, AAC1,
KAR5, YMR122C, NCW1, GID8, CIK1, CLN1, PEP5, FUS2, FKS3, PCL1, WSC2, ERG24, PRM1, CHS1, YNL146W, MFA2, RPL9B, SUN4, VAC7, MSG5, BUD17, CPR8, AGA1, HXT17, MAN2,
ADH1, YVC1, ATG40, PDR5, STE4, DFR1, ENV9, SRL1, TYE7, CLN2, KIP2, RPS9A, TEF1, SSA1, EFB1, YBL029C-A, FUS3, TEC1, YCR024C-B, YDR524C-B, YGR035W-A, YIR018C-A, CMC4, AMK1, YJL077W-B,
YLR412C-A

Northern blot - wt vs TF mutant (indirect evidence; Rupp 1999, PMID 10064592). Strain S288c. Condition: SD medium; mid-log phase. Genes positively regulated (1):
FLO11

Northern blot - wt vs TF mutant (indirect evidence; Madhani 1999, PMID 10535956). Strain S288c. Condition: Pseudohyphal growth conditions (4h of growth in yeast nitrogen base containing 50 μM ammonium sulfate). Genes positively regulated (1):
CLN1

Western blot - wt vs TF mutant (indirect evidence; Park 2002, PMID 12054531). Strain S288c. Condition: Cells grown in the presence of ?-mating pheromone. Genes positively regulated (1):
OSH3

lacZ - wt vs TF mutant (indirect evidence; Köhler 2002, PMID 12455687). Strain S288c. Condition: cells grown to mid log phase in synthetic medium; Δtec1 expressing a single copy of TEC1. Genes positively regulated (2):
FLO11, PGU1

Western blot - wt vs TF mutant (indirect evidence; Köhler 2002, PMID 12455687). Strain S288c. Condition: cells grown to mid log phase in synthetic medium. Genes positively regulated (1):
TEC1

GFP - wt vs TF mutant (indirect evidence; Güldener 2004, PMID 15169867). Strain S288c. Condition: Minimal medium; mid-log phase. Genes positively regulated (1):
FLO11

Northern blot - wt vs TF mutant (indirect evidence; van Dyk 2005, PMID 15466424). Strain S288c. Condition: SCD medium. Genes positively regulated (1):
FLO11

lacZ - wt vs TF mutant (indirect evidence; Kim 2004, PMID 15485921). Strain S288c. Condition: Medium 2%glycerol-ethanol. Genes positively regulated (1):
STA1

lacZ - wt vs TF mutant (indirect evidence; Gardocki 2005, PMID 15755922). Strain S288c. Condition: SC medium; mid-log phase. Genes positively regulated (1):
PIS1

RT-PCR - wt vs TF mutant (indirect evidence; Chen 2006, PMID 16618799). Strain S288c. Condition: cells grown to mid-exponential phase in synthetic medium incubated 4h with aromatic alcohols (phenylethanol and tryptophol). Genes positively regulated (1):
FLO11

lacZ - wt vs TF mutant (indirect evidence; Hagen 1991, PMID 1903837). Strain S288c. Condition: YPD medium; mid-log phase. Genes positively regulated (1):
FUS1

lacZ - wt vs TF mutant (indirect evidence; Hwang-Shum 1991, PMID 1905781). Strain S288c. Condition: cells stimulated by pheromone (2.5h growth). Genes positively regulated (1):
STE3

lacZ - wt vs TF mutant (indirect evidence; Yang 2009, PMID 19369942). Strain S288c. Condition: YPD medium; mid-log phase. Genes positively regulated (1):
FUS1

lacZ - wt vs TF mutant (indirect evidence; Pitoniak 2009, PMID 19439450). Strain S288c. Condition: YPGal medium; mid-log phase. Genes positively regulated (5):
FUS1, MSB2, KSS1, PGU1, NFG1

lacZ - wt vs TF mutant (indirect evidence; Birkaya 2009, PMID 19502582). Strain S288c. Condition: cells grown in YP Galactose to mid-log phase. Genes positively regulated (1):
FUS1

Northern blot - wt vs TF mutant (indirect evidence; Birkaya 2009, PMID 19502582). Strain S288c. Condition: cells grown in YP Galactose to mid-log phase. Genes positively regulated (2):
FLO11, FLO10

Overexpression of TF (indirect evidence; Louw 2010, PMID 19840115). Strain S288c. Condition: Galactose. Genes positively regulated (1):
PGU1

lacZ - wt vs TF mutant (indirect evidence; Furukawa 2009, PMID 19889095). Strain S288c. Condition: YPD + 1.2mM sorbitol. Genes negatively regulated (1):
AQY2

Microarray analysis - wt vs TF mutant (indirect evidence; Heise 2010, PMID 20118212). Strain S288c. Condition: SC medium; mid-log phase. Genes positively regulated (26):
LDH1, VVS1, SRD1, FIG2, YDR034C-A, RMT2, UBC8, SHO1, HOS2, AGA2, GSC2, PGU1, CWP1, YJU2, TRM2, SRL3, SRP40, CLN1, YNL208W, YGP1, NDJ1, ATG19, SVS1, NOP53, UIP3,
FIG1

RT-PCR - wt vs TF mutant (indirect evidence; Heise 2010, PMID 20118212). Strain S288c. Condition: SC medium; mid-log phase. Genes positively regulated (1):
FLO11

lacZ - wt vs TF mutant (indirect evidence; Chavel 2010, PMID 20333241). Strain SIGMA1278b. Condition: FUS1-lacZ expression in wt vs DELTAste12 was monitored in the indicated strains in mid-log phase grown in YEPD medium. Genes positively regulated (1):
FUS1

Microarray analysis - wt vs TF mutant (indirect evidence; Chavel 2010, PMID 20333241). Strain SIGMA1278b. Condition: wt and DELTAste12 cells cells overexpressing the MSB2 gene were grown in YEP-GAL for 6h, at which point cells were examined by microscopy for the characteristic filamentation response. Genes positively regulated (24):
MFA1, PRB1, POX1, PRM5, BAR1, YJR020W, MNN14, FOX2, PRY2, NFG1, YMR304C-A, SCW10, SNO4, YNL208W, ALD4, FDH1, YOR389W, HSP33, HSP32, SVS1, PDH1, HAL1, YPL276W, FDH2

RT-PCR - wt vs TF mutant (indirect evidence; Chavel 2010, PMID 20333241). Strain SIGMA1278b. Condition: wt vs DELTAste12: total RNA was isolated from 25 ml cultures grown in YEP GAL for 8h. Genes negatively regulated (2):
MSB2, FLO11

Microarray analysis - wt vs TF mutant (indirect evidence; Chavel 2010, PMID 20333241). Strain SIGMA1278b. Condition: wt and DELTAste12 cells cells overexpressing the MSB2 gene were grown in YEP-GAL for 6h, at which point cells were examined by microscopy for the characteristic filamentation response. Genes negatively regulated (2):
CUP1-1, YOL014W

RT-PCR - wt vs TF mutant (indirect evidence; Arroyo 2011, PMID 21231968). Strain S288c. Condition: Yeast strains were grown in YPDt o an optical density (OD600) of 0.1. Cultures were split up and treated with OGT2468 at final concentrations of 0.1 µM or 1 µM, and DMSO (final concentration 1%) for 3h. Genes negatively regulated (5):
KAR4, FUS1, AGA1, PRM3, FIG1

lacZ - wt vs TF overexpression (indirect evidence; Foster 2013, PMID 23223039). Strain S288c. Condition: Low-ammonium concentration. Genes negatively regulated (1):
SUT1

R-SGA WT vs TF mutant (indirect evidence; Kahana-Edwin 2013, PMID 24236068). Strain S288c. Condition: haploid cells  - minimal acetate. Genes positively regulated (1):
IME1

lacZ - wt vs TF overexpression (indirect evidence; Woods 2016, PMID 26448198). Strain S288c. Condition: Grown in YPD or SC medium. Genes positively regulated (1):
ERG11

lacZ - wt vs TF overexpression (indirect evidence; Woods 2016, PMID 26448198). Strain S288c. Condition: Grown in YPD or SC medium. Genes negatively regulated (1):
SUT2

lacZ - wt vs TF overexpression (indirect evidence; Villasmil 2016, PMID 26726837). Strain S288c. Condition: Absence of pheromone, in a DELTAbar1 strain. Genes positively regulated (1):
FUS1

lacZ - wt vs TF mutant (indirect evidence; Höfken 2017, PMID 28986257). Strain THY612. Condition: wt and DELTAste12 cells carrying a PRM1-lacZ plasmid were grown in synthetic complete (SC) medium. Genes positively regulated (1):
PRM1

lacZ - wt vs TF mutant (indirect evidence; Höfken 2017, PMID 28986257). Strain THY612. Condition: wt and STE12-overexpressing cells carrying a PRM1-lacZ plasmid were grown in medium with 2% galactose and 3% raffinose instead of glucose. Genes positively regulated (1):
PRM1

lacZ - wt vs TF mutant (indirect evidence; Höfken 2017, PMID 28986257). Strain THY612. Condition: Cells harboring the PRM1-lacZ plasmid vs the PRM1 promoter lacking the three Ste-12-binding sites were incubated with 10 mg/ml alpha-factor for 150 min to test response to pheromone. Genes positively regulated (1):
PRM1

RT-PCR - wt vs TF mutant (indirect evidence; Chow 2018, PMID 30096860). Strain SIGMA1978b. Condition: YEP-Gal (2% agarose) for 24h. Genes positively regulated (4):
OCH1, PRY2, FLO10, TIP1

RT-PCR - wt vs. TF mutant (indirect evidence; Chow 2019, PMID 30842272). Strain S1278b. Condition: YEP-Gal (2% agar), 24h. Genes positively regulated (1):
SUC2

RT-PCR - wt vs TF mutant (indirect evidence; Chow 2019, PMID 31053593). Strain PC538. Condition: YPD medium. Genes positively regulated (4):
FLO11, PGU1, YAR009C, YDR365W-B

Northern blot - wt vs TF mutant (indirect evidence; Fields 1988, PMID 3280969). Strain S288c. Genes positively regulated (5):
MFA1, STE2, STE6, STE3, MFA2

Northern blot - wt vs TF mutant (indirect evidence; McCaffrey 1987, PMID 3313002). Strain S288c. Genes positively regulated (1):
FUS1

RT-PCR - wt vs. TF mutant (indirect evidence; Vandermeulen 2022, PMID 34982769). Strain PC538. Condition: YPD 5h, 30. Genes positively regulated (4):
RGD2, RPI1, NFG1, TIP1

RT-PCR - wt vs. TF mutant (indirect evidence; Vandermeulen 2022, PMID 34982769). Strain PC538. Condition: YPGAL 5h, 30.C. Genes positively regulated (4):
RGD2, RPI1, NFG1, TIP1

lacZ - wt vs TF mutant (indirect evidence; Kirkman-Correia 1993, PMID 8497278). Strain S288c. Condition: Cultures were grown in SD-ura media and split in half, with one half treated with 1 ?M a-factor (Sigma) for 2 h (for MFA2-lacZ expression). Genes positively regulated (1):
MFA2

Northern blot - wt vs TF mutant (indirect evidence; Oehlen 1996, PMID 8649392). Strain S288c. Condition: YPD medium; mid-log phase. Genes positively regulated (2):
FUS1, AGA1

Northern blot - wt vs TF mutant (indirect evidence; Oehlen 1996, PMID 8649392). Strain S288c. Condition: 15mg/mL nocodazole. Genes positively regulated (2):
STE2, FAR1

Northern blot - wt vs TF mutant (indirect evidence; Kurihara 1996, PMID 8754797). Strain MS10. Condition: alpha-factor. Genes positively regulated (1):
KAR4

 (Oehlen 1998, PMID 9657388). Strain S288c. Genes regulated, sign not stated (2):
SST2, TEC1

Microarray analysis - wt vs TF mutant (indirect evidence; Madhani 1999, PMID 10535956). Strain S288c. Condition: haploid-invasive growth conditions; Haploid cells grown in YPD rich medium. Genes positively regulated (507):
SEO1, YBR099C, IRA1, TOS1, PEX32, SSE2, YBR178W, FZO1, SDS24, SPO23, SNF5, YBR292C, SUL1, MAL31, MAL32, YCL068C, CHA1, MRC1, PEX34, SPB1, SPS22, FUS1, PGS1, SRD1, YCR064C,
SRB8, YCR085W, YCR087W, ADH7, COS7, MPH2, CDC13, YDL218W, YDL186W, PCL9, YDL162C, YDL158C, HEM25, NUR1, NDE2, YDL071C, RAD59, PSA1, YDL041W, DIA3, YDL016C, MAF1, SNQ2, RAD28, ENA5,
NRG1, HEM13, ARP10, INO2, DOP1, SEC1, EBS1, YDR220C, YDR222W, PRP42, BUD26, VHS1, DIN7, YDR278C, RAD34, IRC3, GGA1, XRS2, ARO10, SIZ1, SNX41, YDR426C, GPI19, SSN2, MFA1,
LPP1, SPS1, FIT1, IRC4, RMD6, HXT13, AVT2, NPR2, PAU2, GEA2, MIT1, RRT13, PMD1, SPI1, ADK2, DMC1, YFL065C, YFL064C, AGP3, SWP82, GYP8, GAT1, PAU5, GCN20, DCV1,
SMC2, YPS5, ADH4, YGL239C, ADE57, VAM7, SIP2, CHC1, IME4, STR3, ATG1, TIP20, PCL10, CUE3, YGL102C, TOS8, YGL088W, ALG2, MST27, PGD1, LEU1, PEX31, MSB2, YGR022C, MTL1,
POP6, CAX4, YGR039W, YGR069W, ROM1, ENV11, UPF3, PIL1, PDC6, CTT1, UTP22, DBF2, RRP46, ESP1, TEL2, MDR1, VMA21, COG2, YGR151C, GTR2, PEX35, OKP1, RNR4, UBR1, FYV8,
TDA10, MVB12, YGR219W, TOS2, PHO81, SOL4, MES1, SLH1, CWC22, PXR1, BIO2, COS6, RPL8A, WSC4, YHL026C, DUR3, YHL008C, YHL005C, HSE1, ARD1, YHR033W, BRL1, DOG2, RSC30, PPE1,
NAM8, KIC1, YHS7, YHR130C, SKG6, REC104, NMD3, STB5, YHR212C, YHR213W, YHR214W, IMA3, YIL168W, SUC2, GUT2, ATG32, ASG1, MET18, SIM1, QDR2, QDR1, RPI1, PRM5, YIL089W, YIL060W,
APQ12, YIL028W, BAR1, YIA6, RPR2, YAP5, FLO11, YIR020C, INA22, DAL4, DAL2, DAL7, YIR042C, YJL206C, MBB1, SWE1, SET2, YJL163C, ROQ1, MDV1, SET4, GSM1, LSB6, RRN7, YJL022W,
MPS3, YJL017W, YJL009W, ILV3, RBH2, GEA1, RAV1, URB2, ANB1, OSM1, PTK2, YJR079W, BUD4, FIP1, YJR098C, ECM27, JHD2, DAN1, DAL5, AAD10, YKL202W, MNN4, SNU114, EBP2, YKL153W,
DBR1, CMC1, RRN3, OAC1, YKL111C, YJU2, MBR1, YKL091C, YKL083W, RRP14, OSI1, MMO1, RGT1, AIM26, YKL036C, YKL030W, PAN3, MAK11, SWD2, LAC1, PRY2, VPS51, DBP7, GCN3, KAE1,
DYN1, TRM2, DRE2, UBP11, BAS1, YLL067C, AYT1, GTT2, JLP1, YLL054C, VPS13, IRC19, PSR1, THI73, PPR1, UBR2, NFG1, YLR046C, IES3, NRS1, OSW2, BUD28, RGR1, RAX2, CSF1,
GAA1, GIS3, HRT3, REX3, YLR111W, MSL5, YLR124W, YLR125W, PEP3, YLR169W, YLR171W, TAG1, SWI6, TOS4, SKG3, ATG26, ATG38, YLR217W, ADY4, ECM22, YLR252W, YLR255C, SMD2, ECI1, EST2,
VPS65, YLR345W, ORM2, YLR365W, YLR366W, RPS22B, VID22, YLR400W, GAG1, TSR2, FPR4, HMG2, LEU3, YLR464W, BUL2, RPM2, BET5, ITT1, SPC2, PRM6, YML003W, CSI1, BUB2, SOV1, RCO1,
CTF13, SNZ1, ATP25, PGM2, SPG4, SHH3, DLT1, YMR155W, ALD2, DDR48, SIP18, ECM5, SGS1, GYL1, INP1, CEF1, PEP5, RNT1, UBP15, UPA2, FET4, SNO4, YNL324W, YNL296W, MRX6,
BOR1, YTP1, ADE12, MGS1, MRX7, YNL203C, YNL195C, TDA7, YGP1, MEP2, MLS1, INP52, OCA1, YNL095C, FKH2, SWM2, AGA1, YOL163W, YOL160W, NOP8, PPM2, PAP2, YOL106W, IRA2, DDR2,
YOL046C, MIM1, LAG2, PLB3, RTS1, YOR015W, BUB3, CIN5, IRC23, SKI7, YVC1, PTC5, CIM1, ISN1, GAC1, DCI1, LAS17, SLK19, HIS3, YOR203W, SPR2, RUD3, YOR218C, ISU2, TRE2,
RFM1, RRP36, YOR309C, SFG1, CIN1, CIR2, NDD1, YOR376W, FRE3, ATP15, IQG1, YPL216W, OYE3, CDC60, FRK1, KAP120, HOS3, PNG1, EEB1, MOT1, MFM1, PDR12, NOP4, PMA2, YPR003C,
DSS4, ATG11, SEC8, YPR089W, YPR099C, CLB2, YPR123C, MEP3, YPR142C, TPO3, SGV1, YPR177C, YPR202W, BDH2, CLN3, FUN19, GIP4, MYO4, CCR4, SEN34, YAR030C, PRM9, SWH1, YAR053W, YAR064W,
YAR066W, YAR070C, SRO77, YBL096C, YBL081W, PET112, SSA3, AAR2, RRT1, FUS3, ALK2, CHS2, QDR3, GIP1, YRO2, NRG2, SPT7, DPB11, ARG3, ALY2, TAX4, SCP160, ICS3, APQ13, SMC3,
PSF2, YJL070C, BNA3, ZAP1, SDH9, YKR104W, YCL075W

Microarray analysis - wt vs TF mutant (indirect evidence; Madhani 1999, PMID 10535956). Strain S288c. Condition: Pseudohyphal growth conditions (4h of growth in yeast nitrogen base containing 50 μM ammonium sulfate). Genes positively regulated (869):
YAL066W, FLO9, PHO5, RXT2, VPS15, MMS4, ALG1, CYC8, RAD16, MRPL36, TFC1, ATG14, SHE3, CCZ1, YBR144C, YSW1, TBS1, SMP1, YBR220C, MCX1, ROT2, YBR232C, ERT1, THI2, GPX2,
ISW1, HSM3, RIF1, APM3, PHO89, YBR300C, GEX1, VAC17, FYV5, KAR4, RNQ1, KCC4, BUD3, STP22, SAT4, ADY2, POL4, MAK32, SYP1, CTR86, PWP2, RAD18, ERS1, TUP1, CSM1,
CDC39, YCR101C, YCR102C, HXT15, AAD4, LRG1, ADY3, DTD1, UFD2, RBS1, DLD2, AIR2, NRP1, YDL163W, DHH1, STE7, MSH5, SAS10, YDL152W, ATG9, NOP14, BPL1, YDL129W, YFH1, ATG20,
QRI7, POL3, DUN1, YDL096C, PMT1, UBX3, ASM4, MRK1, VAM6, AHK1, BDF2, YDL068W, PEX19, SYO1, USO1, YDL050C, KNH1, PRM7, BSC1, SLM3, YDL032W, PRP9, RPN4, OSH2, SLX5,
YDL011C, RAD61, NSI1, LYS14, EHD3, KRS1, YDR042C, VMS1, YDR053W, CDC34, LCB2, DOA4, AFR1, YDR095C, TRS85, YDR109C, ALT2, TRM1, DPB4, KIN1, FIN1, VPS61, PEX7, TAF12, SWI5,
SAC3, NGG1, CSN9, SCC2, HST4, REF2, SPC19, UME6, MSS4, GCD6, UPC2, YDR215C, ADR1, MFB1, GTB1, CRF1, SIR4, IVY1, SNU56, PRP28, TRS23, YDR248C, CHL4, MSW1, RNH202,
RTT103, DPL1, HNT2, SUM1, IPK1, OMS1, PEP7, UBX5, RQC1, YDR344C, YDR360W, ESF1, CTS2, SPT3, YDR401W, DIT1, HKR1, ARO80, THI74, LRS4, YDR442W, YDR445C, ADA2, YDR455C, YDR467C,
SDC1, UGO1, YDR474C, DIG2, VPS52, VPS72, MZM1, VPS3, PUF6, PLM2, YDR509W, YDR514C, URC2, API2, APA2, KRE28, YDR535C, YDR537C, YDR541C, YEL073C, MAK10, YEF1, MTC7, MCM3, ECM10,
BUD16, YEL025C, YEL023C, YEL014C, PAC2, PRP22, BIM1, FIR1, ZRG8, KRE29, YEN1, FCY21, FCY22, SER3, RAD51, SSA4, FLO8, YCK3, DSE1, VFA1, YER137C, EMP65, UBP3, BEM2, COG3,
SPT2, RAD4, CCA1, RPH1, RAD24, YER181C, TOG1, YER188W, YFL063W, ALR2, RGD2, LAM5, YFL040W, RPO41, MOB2, MIL1, YFL019C, YFL015C, IES1, HXT10, MSH4, SAD1, LSB3, ULI1, PHO4,
IRC5, OSW7, SAP155, ERJ5, KEG1, CNN1, YGL262W, MNT2, HFM1, TAD1, DOC1, MTO1, YGL217C, NCS6, YGL199C, MND1, MPT5, SAE2, RAD54, YGL149W, ROG1, MRM2, SNT2, RSM23, SOH1,
YGL118C, SLD3, USE1, MAD1, RPL7A, MPS2, YGL074C, HSF1, GEP7, TYW3, ALG13, YGL042C, YGL041C, AGA2, CWH41, ALK1, ATE1, COG7, CDH1, TFG2, PRP18, YGR011W, EAT1, YGR025W, MSP1,
NQM1, YGR051C, MCO32, RSC1, GID10, YGR067C, YGR073C, GCD2, PRP31, SRB5, YGR107W, CLB1, CLB6, YGR111W, DAM1, SPT6, YGR117C, NUP57, YGR122W, FHN1, PEX4, YGR139W, ECL1, CCM1, RSR1,
PTI1, YGR160W, TRS65, PUS6, YPP1, PMT6, PCT1, CCH1, HSV2, AMA1, YGR226C, YOR1, YGR290W, YGR293C, YHL049C, DFP4, ECM34, VMR1, NPR3, YLF2, YAP3, SHU1, LEU5, NEM1, GPA1,
TDA3, DIA4, SPO13, MYO1, MAS2, PIH1, NEL1, RRF1, INM1, FYV4, RRP3, OSH3, NMD2, SAE3, SBE22, TOM71, EPT1, NDT80, YHR125W, ANS1, ARO9, SPS100, RTT107, LAM1, YAP1801,
DNA2, THP2, SPC97, YHR173C, YHR180W, RGD3, PTH1, CTF8, LNP1, CRG1, PHO12, YHR217C, VTH1, SOA1, BNR1, AIM20, UBP7, YIL141W, AXL2, REV7, TMA108, STH1, HPM1, FYV10, YIL086C,
SDS3, YIL067C, VHR1, TIM44, SNL1, NAS2, INP51, MPH1, DJP1, MSL1, GAT4, MND2, DAL1, MGA2, YJL225C, YJL220W, HXT9, YJL218W, LAA1, YJL195C, PFD1, YJL175W, YJL169W, JJJ2, FMP33,
PIR5, FAR1, SMT1, IDS2, YJL132W, AIM23, SPT10, MTC1, YJL120W, YJL118W, PAM16, YJL028W, PET130, BBC1, YJL007C, POL31, REC107, HUL4, GEF1, RAD7, KCH1, VPS25, YMR1, DMO1, YJR124C,
VPS70, RSF2, NMD5, SGM1, IPA1, HMS2, YKL225W, STE6, EAP1, MST1, FAT3, TPK3, YKL162C, RSM22, RCI50, YKL131W, PMU1, SSH4, PRR1, ABF1, SLD2, YKL107W, SEG2, MTC2, AAN1,
LHS1, STB6, YKL070W, MNR2, DEF1, YKL053W, CSE4, PRI2, SKA1, HCS1, CCE1, YKR005C, FOX2, IRS4, NTR2, SET3, SPO14, YKR033C, UIP5, KTR2, VPS501, NUP133, DAD2, SIR1, YLL066C,
YLL032C, RRT7, SPA2, BPT1, MMM1, ORC3, BRE2, YEH2, YLR036C, AFB1, MLO50, SPT8, KIN2, CLF1, YPS3, APC2, NHA1, RRN5, RMP1, PCD1, YLR156W, UPS2, MMR1, HRD3, TUB4,
YLR232W, EST1, IRC20, LCB5, PDR8, MCM5, YLR278C, YLR287C, MEC3, YLR296W, IMH1, SPH1, TAD3, YLR317W, MMS22, PEX30, YLR326W, JIP3, CIS1, LUG1, SSQ1, SMC6, VAC14, VPS33, SEI1,
VIP1, YLR415C, DCK1, ATG17, ECM30, DIF1, GMC2, SST2, RIF2, PDP3, YLR456W, NBP1, YLR465C, YML133C, ZDS2, YML096W, YML089C, YML084W, SMA2, ORC1, PIF1, OGG1, CMP2, UNG1, TAF11,
UBX2, CDC5, SPO20, PEX9, TAP42, FAR8, MIH1, SUB1, AVO2, MTG1, YKU80, MYO5, SPC24, STO1, SAS2, REC114, ATG16, CVM1, DNF3, MSS11, MME1, HOT1, SPT21, CTL1, RGM1,
SSO2, CIK1, TRS130, MRE11, MRPL44, TAF7, RNH1, YMR265C, ZDS1, CAT8, SCW10, YMR324C, AAD14, EGT2, EMW1, STB1, TOS6, MSB3, MID1, RFC3, PCL1, CAF40, SEC21, WSC2, YNL276C,
TOF1, BNI1, PIK1, POL2, RAD50, YNL235C, ELA1, YNL228W, JJJ1, YNL226W, PEX17, SPS19, GCR2, WHI3, YNL179C, YNL171C, ALF1, MFA2, MPF1, YNL140C, THO2, TEP1, YNL105W, POL1, PHO23,
MKT1, MLF3, COG6, EFM6, SPO1, YNR005C, LRO1, NRM1, ABZ1, YNR042W, BRE5, MNT4, PUL4, BSC5, FRE7, YOL150C, SPT20, RTC1, GAS4, PTH4, SKM1, YOL107W, COQ3, HMI1, DUF1,
YOL079W, AVO1, THP1, NGL1, YOL035C, IFM1, TAT2, HRD1, PET127, YOR024W, EXO1, RAT1, VHS3, YOR055W, MSA1, CDC21, TGL5, CMR2, NUP1, YOR105W, INP53, AZF1, RTC5, RGA1, YOR131C,
IRC14, SIA1, SFL1, ELG1, NFI1, LCB4, YRM1, YOR186W, THI72, PEX27, RFC1, STE13, MCT1, YOR225W, YOR248W, OSW1, YOR277C, YOR282W, MUM3, YOR300W, SNU66, YOR314W, YOR318C, FRT1, YOR325W,
MRS2, TEA1, UBC11, MNE1, YOR366W, RAD17, FRE5, YOR392W, SAM4, APM1, CLN2, BBP1, VIK1, GYP5, YPL238C, FMP40, RKM1, DDC1, MIY2, MRN1, TCO89, NIP100, ATG29, MLH3, AIM44,
KIP2, PRP46, YPL150W, PXA1, YPL136W, RDS2, HHO1, SPC29, TFB2, MRP51, GDE1, CQD1, YPL108W, RGL1, DIG1, VPS16, SSN3, SUV3, CHL1, HAA1, CMR3, YPR015C, SDD4, CCL1, ATH1,
THP3, SMK1, TFB4, ROX1, UBA3, HOS1, MDM36, NVJ2, ASR1, FHL1, ANT1, CTF4, YPR136C, RRP9, URN1, PIN3, NUT2, DPB2, PZF1, AQY1, YPR195C, ARR1, YPR203W, SPC72, YAL045C,
PTA1, CDC24, MTW1, DRS2, FUN30, SWC3, MDM10, TFC3, NUP60, KTD1, YAR062W, YBL108W, SEA4, TEL1, BOI1, YBL083C, UBP13, SEF1, YBL065W, KIP1, YBL062W, IAI11, EDE1, PSY4, ERD2,
LSM2, MCM2, PIM1, POP8, RRN6, LAA2, PDR3, NTH2, DSF2, YBR012C, YBR013C, FUR4, CHS3, SCO2, YBR027C, RKM3, YBR032W, REB1, ECM2, YBR071W, HSP26, UBC4, AAC3, KHA1, PRY3,
UTP18, YJL064W, TDH1, IRC8, CHM7, YJL043W, NUP192, TAD2, YJL032W, BET4, VPS53, NFT1, YPL276W, YAR009C, YEL076C, YAR010C, YIL171W, MIP6, MATA1

Microarray analysis - wt vs TF mutant (indirect evidence; Madhani 1999, PMID 10535956). Strain S288c. Condition: Pseudohyphal growth conditions (4h of growth in yeast nitrogen base containing 50 μM ammonium sulfate). Genes negatively regulated (478):
YAL065C, EXO84, SIF2, AIM3, YBR134W, MEC1, YBR138C, SPP381, AMN1, YBR174C, ECM31, YBR190W, YBR225W, YBR226C, SLX1, PRP5, YBR259W, SLM6, LRE1, POF1, YCL046W, LEU2, YCR001W, CTO1, PET18,
HSP30, YCR022C, BPH1, SNT1, BUD5, IMG1, TVS1, ATG15, IMG2, SSK22, ABP1, FIG2, KIN82, YCR099C, EMA35, RDS1, YDL241W, WHI4, PRR2, CWC2, HEM3, ACK1, ASF2, YDL196W, YDL187C,
MRX19, CDC9, LDB17, PCL2, YDL118W, CYK3, MSS2, NSE4, YDL062W, SIR2, MPS1, YDL026W, CDC7, YDL012C, PTC1, GAL3, YDR015C, DAD1, MLG1, DBF4, SNF11, VPS41, PDC2, SLU7, YDR114C,
TMA64, YDR124W, MRX16, HPR1, NBP2, SPR28, COX20, AMD2, YDR271C, DON1, HIM1, MCM21, YSP2, SWR1, SBE2, YDR355C, TFC6, MOR1, SYF1, YDR444W, YHP1, PKH3, PKH1, SPG3, YDR521W,
YDR526C, STL1, YEL075C, DSF1, YEL067C, CIN8, YEL045C, UTR5, URA3, NPP2, YEL010W, SEC3, SAP1, TDA2, YER076C, AIM10, PTC2, YER097W, RTT105, GLE2, SWI4, UBP5, PUG1, YER186C, YFL068W,
ZNF1, STE2, EPL1, AUA1, YPI1, YFR006W, FAR7, IOC3, GSY1, ROG3, PES4, CDC14, RRT5, YFR035C, YFR054C, YFR057W, RMR1, ZIP2, CSE1, YGL235W, SAP4, EDC1, YGL218W, YGL214W, POX1,
YGL204C, HOS2, YGL193C, YGL182C, SUA5, AIM14, INO80, RRT6, HUL5, YGL138C, YGL132W, CDC20, YGL109W, SPC105, SCY1, YGL072C, AFT1, SGF73, MRH4, YBP2, PKP2, YGL052W, RIM8, YGL039W, YGL034C,
BIL2, PUF4, EFM5, SWC4, MCY1, YGR016W, YGR018C, KSS1, BUD9, TAM41, YGR050C, YGR064W, PRP38, TWF1, NNF2, YGR126W, CAF130, YGR153W, YGR164W, MRPS35, PSD2, YGR190C, HIP1, CRM1, PET54,
YGR237C, MGA1, RAD2, YGR259C, YGR269W, UPA1, MAL13, MAL11, COS8, YHL041W, YHL037C, MCO14, YHL012W, STE20, RPL14B, YSC84, YHK8, GIC1, IRE1, STE12, AHT1, SFB3, BIG1, TRR2, CTM1,
ORC6, MSH1, WSS1, YHR140W, YHR145C, MTC6, TDA11, ROF1, SSP1, PFS1, KOG1, YHR218W, YIL177C, CSS1, ESL1, SLN1, RRT14, POG1, HOS4, AIR1, HOP1, YIL058W, YIL032C, EMA17, HIS6,
PDR11, FAA3, CFD1, SGN1, VLD1, YPS6, YJL213W, CBP1, NUC1, YJL182C, ATP12, SWI3, ASG7, FBP26, YJL152W, YJL135W, IME2, NOP9, YJR018W, RAD26, YJR038C, YJR146W, SOR1, MPH3, YJR162C,
COY1, PIR3, APE2, PGM1, HSL1, YKL097C, YKL066W, LPX2, PHD1, ECM9, RQT4, YSR3, MRPL20, VBA5, RNP1, PUF3, SPO75, YLR041W, BMT6, EMP46, SRL2, CDC45, CCW12, DCN1, SLS1,
RNH203, YLR162W, PUS5, CLB4, LIP2, YLR269C, YCS4, PIG1, YSH1, YLR280C, YLR282C, YLR334C, SPO77, RSC2, YLR358C, VPS38, YLR402W, BLS1, YLR416C, SPP382, YLR428C, ATG23, YLR444C, AIM32, RRN11,
YMR057C, KAR5, NAT4, YMR103C, YMR122C, FDO1, FUS2, ADG3, GTO3, PET111, DSS1, ERR3, SNZ2, FIG4, YNL285W, YNL266W, RTC4, SPS18, YNL194C, YNL174W, YNL143C, RHO2, PMS1, NIS1, YNL057W,
SFB2, YNL019C, YNL018C, YNL013C, SNF12, YNR025C, PPG1, PUL3, YNR064C, YNR071C, HXT17, MAN2, AIF1, COS10, YNR077C, YOL166C, HXT11, YOL118C, RRI2, NDJ1, TRM10, MSH2, REX4, YOL050C, LDS2,
YOL024W, ESC8, IRC10, YOR012W, YOR019W, YOR053W, CYT1, VAM10, GYP1, SGO1, UFE1, YOR082C, YOR121C, YOR139C, YOR146W, FYV12, SPR1, KIN4, HES1, YOR263C, DSE3, HUA2, PYK2, MEK1, SOG2,
